Operon: yccU
Species: Escherichia coli K-12 MG1655
Database: RegulonDB 14.5
Location: 1027946-1028359, forward strand
Promoter sequences: the transcription start is the capital letter

Genes in order:
1. yccU (b0965): putative HspQ acetyl donor

Transcription units:
- yccU; activated by ppGpp; repressed by GlaR. Weak evidence.
